Mitochondrial tRNA aminoacylation

Organism: Homo sapiens
Source: Reactome R-HSA-379726; GO: tRNA aminoacylation for protein translation (GO:0006418)

Parent pathway: tRNA Aminoacylation

Mitochondrial tRNA synthetases act in the mitochondrial matrix to catalyze the reactions of tRNAs encoded in the mitochondrial genome, their cognate amino acids, and ATP to form aminoacyl-tRNAs, AMP, and pyrophosphate (Schneider et al. 2000). The synthetase enzymes that catalyze these reactions are all encoded in the nuclear genome. In three cases, glycine, lysine, and glutamine, a single gene encodes two enzyme isoforms, one cytosolic and one mitochondrial. All other mitochondrial tRNA synthetases are encoded by genes different from the ones encoding the corresponding cytosolic enzymes.
References, PMID: 11121736

Steps (the source gives no order):

(1) threonine + tRNA(Thr) + ATP => Thr-tRNA(Thr) + AMP + pyrophosphate
TARS2 (mitochondrial threonyl tRNA synthetase) catalyzes the reaction of threonine, mitochondrial tRNA(Thr), and ATP to form Thr-tRNA(Thr), AMP, and pyrophosphate. The TARS2 gene has been identified by computational analysis of the human genome sequence; its function has been inferred from those of the biochemically characterized mitochondrial aspartyl and tyrosyl tRNA synthetases (Bonnefond et al. 2005).
Equation: tRNA(Thr) + ATP + L-Thr -> Thr-tRNA(Thr) + AMP + PPi
Takes place in: mitochondrial matrix
Catalysed by: TARS2(1-?), threonine-tRNA ligase activity (EC 6.1.1.3)
Where:
  L-Thr = L-threonine zwitterion
References, PMID: 15779907

(2) alanine + tRNA(Ala) + ATP => Ala-tRNA(Ala) + AMP + pyrophosphate
AARS2 (mitochondrial alanyl tRNA synthetase) catalyzes the reaction of alanine, mitochondrial tRNA(Ala), and ATP to form Ala-tRNA(Ala), AMP, and pyrophosphate. The AARS2 gene has been identified by computational analysis of the human genome sequence; its function has been inferred from those of the biochemically characterized mitochondrial aspartyl and tyrosyl tRNA synthetases (Bonnefond et al. 2005).
Equation: tRNA(Ala) + L-Ala + ATP -> AMP + PPi + Ala-tRNA(Ala)
Takes place in: mitochondrial matrix
Catalysed by: AARS2, alanine-tRNA ligase activity (EC 6.1.1.7)
Where:
  L-Ala = L-alanine zwitterion
References, PMID: 15779907

(3) leucine + tRNA(Leu) + ATP => Leu-tRNA(Leu) + AMP + pyrophosphate
LARS2 (mitochondrial leucyl tRNA synthetase) catalyzes the reaction of leucine, mitochondrial tRNA(Leu), and ATP to form Leu-tRNA(Leu), AMP, and pyrophosphate. The enzyme, a class I tRNA synthetase, is a monomer (Bullard et al. 2000).
Equation: L-Leu + ATP + tRNA(Leu) -> AMP + PPi + Leu-tRNA(Leu)
Takes place in: mitochondrial matrix
Catalysed by: LARS2(1-?), leucine-tRNA ligase activity (EC 6.1.1.4)
Where:
  L-Leu = L-leucine zwitterion
References, PMID: 10684970

(4) glutamate + tRNA(Glu) + ATP => Glu-tRNA(Glu) + AMP + pyrophosphate
EARS2 (mitochondrial glutamyl tRNA synthetase) catalyzes the reaction of glutamate, mitochondrial tRNA(Glu), and ATP to form Glu-tRNA(Glu), AMP, and pyrophosphate. The EARS2 gene has been identified by computational analysis of the human genome sequence; its function has been inferred from those of the biochemically characterized mitochondrial aspartyl and tyrosyl tRNA synthetases (Bonnefond et al. 2005).
Equation: ATP + L-Glu + tRNA(Glu) -> Glu-tRNA(Glu) + AMP + PPi
Takes place in: mitochondrial matrix
Catalysed by: EARS2, glutamate-tRNA ligase activity (EC 6.1.1.17)
Where:
  L-Glu = L-glutamate(1-)
References, PMID: 15779907

(5) glutamine + tRNA(Glu) + ATP => Glu-tRNA(Glu) + AMP + pyrophosphate
QARS (mitochondrial glutaminyl tRNA synthetase) catalyzes the reaction of glutamine, tRNA(Gln), and ATP to form Gln-tRNA(Gln), AMP, and pyrophosphate. The enzyme is a class I tRNA synthetase. The same gene encodes both the cytosolic and mitochondrial QARS enzymes (Lamour et al. 1994).
Equation: L-Gln + ATP + tRNA(Gln) -> AMP + Gln-tRNA(Gln) + PPi
Takes place in: mitochondrial matrix
Catalysed by: QARS (QARS1), glutamine-tRNA ligase activity (EC 6.1.1.18)
Where:
  L-Gln = L-glutamine zwitterion
References, PMID: 8078941

(6) serine + tRNA(Ser) + ATP => Ser-tRNA(Ser) + AMP + pyrophosphate
SARS2 (mitochondrial seryl tRNA synthetase) catalyzes the reaction of serine, mitochondrial tRNA(Ser), and ATP to form Ser-tRNA(Ser), AMP, and pyrophosphate. SARS2 is a class II tRNA synthetase inferred from the biochemical properties of its bovine homologue to function as a dimer (Yokogawa et al. 2000).
Equation: ATP + L-Ser + tRNA(Ser) -> AMP + Ser-tRNA(Ser) + PPi
Takes place in: mitochondrial matrix
Catalysed by: SARS2 dimer, serine-tRNA ligase activity (EC 6.1.1.11)
Where:
  L-Ser = L-serine zwitterion
  SARS2 dimer = complex of 2 SARS2
References, PMID: 10764807

(7) aspartate + tRNA(Asp) + ATP => Asp-tRNA(Asp) + AMP + pyrophosphate
DARS2 (mitochondrial aspartyl tRNA synthetase) catalyzes the reaction of aspartate, mitochondrial tRNA(Asp), and ATP to form Asp tRNA(Asp), AMP, and pyrophosphate. The enzyme, a class II tRNA synthetase, is a homodimer (Bonnefond et al. 2005). Homozygosity for DARS2 mutations is associated with leukoencephalopathy with brainstem and spinal cord involvement plus lactate elevation (Scheper et al 2007).
Equation: L-Asp + ATP + tRNA(Asp) -> AMP + Asp-tRNA(Asp) + PPi
Takes place in: mitochondrial matrix
Catalysed by: DARS2 dimer, aspartate-tRNA ligase activity (EC 6.1.1.12)
Where:
  L-Asp = L-aspartate(1-)
  DARS2 dimer = complex of 2 DARS2
References, PMID: 17384640, 15779907

(8) methionine + tRNA(Met) + ATP => Met-tRNA(Met) + AMP + pyrophosphate
MARS2 (mitochondrial methionyl tRNA synthetase) catalyzes the reaction of methionine, mitochondrial tRNA(Met), and ATP to form Met-tRNA(Met), AMP, and pyrophosphate. The enzyme, a class I tRNA synthetase, is a monomer (Spencer et al. 2004).
Equation: L-methionine + ATP + tRNA(Met) -> Met-tRNA(Met) + AMP + PPi
Takes place in: mitochondrial matrix
Catalysed by: MARS2, methionine-tRNA ligase activity (EC 6.1.1.10)
Where:
  L-methionine = L-methionine zwitterion
References, PMID: 15274629

(9) proline + tRNA(Pro) + ATP => Pro-tRNA(Pro) + AMP + pyrophosphate
PARS2 (mitochondrial prolyl tRNA synthetase) catalyzes the reaction of proline, mitochondrial tRNA(Pro), and ATP to form Pro-tRNA(Pro), AMP, and pyrophosphate. The PARS2 gene has been identified by computational analysis of the human genome sequence; its function has been inferred from those of the biochemically characterized mitochondrial aspartyl and tyrosyl tRNA synthetases (Bonnefond et al. 2005).
Equation: L-Pro + tRNA(Pro) + ATP -> Pro-tRNA(Pro) + AMP + PPi
Takes place in: mitochondrial matrix
Catalysed by: PARS2, proline-tRNA ligase activity (EC 6.1.1.15)
Where:
  L-Pro = L-proline zwitterion
References, PMID: 15779907

(10) arginine + tRNA(Arg) + ATP => Arg-tRNA(Arg) + AMP + pyrophosphate
RARS2 (mitochondrial arginyl tRNA synthetase) catalyzes the reaction of arginine, mitochondrial tRNA(Arg), and ATP to form Arg tRNA(Arg), AMP, and pyrophosphate. The enzyme is a class I tRNA synthetase. Homozygosity for RARS2 mutations has been associated with pontocerebellar hypoplasia – a disease characterized by a severe reduction in cerebellum and brainstem size (Edvardson et al. 2007).
Equation: tRNA(Arg) + ATP + L-Arg -> AMP + Arg-tRNA(Arg) + PPi
Takes place in: mitochondrial matrix
Catalysed by: RARS2, arginine-tRNA ligase activity (EC 6.1.1.19)
Where:
  L-Arg = L-argininium(1+)
References, PMID: 17847012

(11) tryptophan + tRNA(Trp) + ATP => Trp-tRNA(Trp) + AMP + pyrophosphate
WARS2 (mitochondrial tryptophanyl tRNA synthetase) catalyzes the reaction of tryptophan, mitochondrial tRNA(Trp), and ATP to form Trp-tRNA(Trp), AMP, and pyrophosphate. The enzyme is a class I tRNA synthetase (Jorgensen et al. 2000).
Equation: L-Trp + ATP + tRNA(Trp) -> AMP + Trp-tRNA(Trp) + PPi
Takes place in: mitochondrial matrix
Catalysed by: WARS2, tryptophan-tRNA ligase activity (EC 6.1.1.2)
Where:
  L-Trp = L-tryptophan zwitterion
References, PMID: 10828066

(12) cysteine + tRNA(Cys) + ATP => Cys-tRNA(Cys) + AMP + pyrophosphate
CARS2 (mitochondrial cysteinyl tRNA synthetase) catalyzes the reaction of cysteine, mitochondrial tRNA(Cys), and ATP to form Cys-tRNA(Cys), AMP, and pyrophosphate. The CARS2 gene has been identified by computational analysis of the human genome sequence; its function has been inferred from those of the biochemically characterized mitochondrial aspartyl and tyrosyl tRNA synthetases (Bonnefond et al. 2005).
Equation: ATP + tRNA(Cys) + L-Cys -> Cys-tRNA(Cys) + AMP + PPi
Takes place in: mitochondrial matrix
Catalysed by: CARS2(1-?), cysteine-tRNA ligase activity (EC 6.1.1.16)
Where:
  L-Cys = L-cysteine zwitterion
References, PMID: 15779907

(13) tyrosine + tRNA(Tyr) + ATP => Tyr-tRNA(Tyr) + AMP + pyrophosphate
YARS2 (mitochondrial tyrosyl tRNA synthetase) catalyzes the reaction of tyrosine, mitochondrial tRNA(Tyr), and ATP to form Tyr-tRNA(Tyr), AMP, and pyrophosphate. The enzyme, a class I tRNA synthetase, is a homodimer (Bonnefond et al. 2005).
Equation: ATP + L-Tyr + tRNA(Tyr) -> AMP + PPi + Tyr-tRNA(Tyr)
Takes place in: mitochondrial matrix
Catalysed by: YARS2 dimer, tyrosine-tRNA ligase activity (EC 6.1.1.1)
Where:
  L-Tyr = L-tyrosine zwitterion
  YARS2 dimer = complex of 2 YARS2
References, PMID: 15779907

(14) pyrophosphate + H2O => 2 orthophosphate [mitochondrial]
Mitochondrial PPA2 (pyrophosphatase (inorganic) 2) catalyzes the hydrolysis of pyrophosphate to yield two molecules of orthophosphate. The enzyme requires Mg++ for activity (Curbo et al. 2006). The enzyme is inferred to be a homodimer by analogy to its cytosolic isoform.
Equation: H2O + PPi -> 2 Pi
Takes place in: mitochondrial matrix
Catalysed by: PPA2 dimer, inorganic diphosphate phosphatase activity (EC 3.6.1.1)
Positive regulators: Mg2+
Where:
  PPA2 dimer = complex of 2 PPA2
References, PMID: 16300924

(15) isoleucine + tRNA(Ile) + ATP => Ile-tRNA(Ile) + AMP + pyrophosphate
IARS2 (mitochondrial isoleucyl tRNA synthetase) catalyzes the reaction of isoleucine, mitochondrial tRNA(Ile), and ATP to form Ile-tRNA(Ile), AMP, and pyrophosphate. The enzyme is a class I tRNA synthetase (Degoul et al. 1995).
Equation: tRNA(Ile) + ATP + L-Ile -> AMP + Ile-tRNA(Ile) + PPi
Takes place in: mitochondrial matrix
Catalysed by: IARS2, isoleucine-tRNA ligase activity (EC 6.1.1.5)
Where:
  L-Ile = L-isoleucine zwitterion
References, PMID: 9466989

(16) asparagine + tRNA(Asn) + ATP => Asn-tRNA(Asn) + AMP + pyrophosphate
NARS2 (mitochondrial asparaginyl tRNA synthetase) catalyzes the reaction of asparagine, mitochondrial tRNA(Asn), and ATP to form Asn-tRNA(Asn), AMP, and pyrophosphate. The NARS2 gene has been identified by computational analysis of the human genome sequence; its function has been inferred from those of the biochemically characterized mitochondrial aspartyl and tyrosyl tRNA synthetases (Bonnefond et al. 2005).
Equation: ATP + L-Asn + tRNA(Asn) -> Asn-tRNA(Asn) + AMP + PPi
Takes place in: mitochondrial matrix
Catalysed by: NARS2, asparagine-tRNA ligase activity (EC 6.1.1.22)
Where:
  L-Asn = L-asparagine zwitterion
References, PMID: 15779907

(17) lysine + tRNA(Lys) + ATP => Lys-tRNA(Lys) + AMP + pyrophosphate
KARS (mitochondrial lysyl tRNA synthetase) catalyzes the reaction of lysine, tRNA(Lys), and ATP to form Lys-tRNA(Lys), AMP, and pyrophosphate. The enzyme, a class II tRNA synthetase, is a homodimer. The same gene encodes both cytosolic and mitochondrial KARS enzymes (Shiba et al. 1997).
Equation: tRNA(Lys) + ATP + L-Lys -> AMP + Lys-tRNA(Lys) + PPi
Takes place in: mitochondrial matrix
Catalysed by: KARS dimer, lysine-tRNA ligase activity (EC 6.1.1.6)
Where:
  L-Lys = L-lysinium(1+)
  KARS dimer = complex of 2 KARS (KARS1)
References, PMID: 9278442

(18) glycine + tRNA(Gly) + ATP => Gly-tRNA(Gly) + AMP + pyrophosphate
GARS (mitochondrial glycyl tRNA synthetase) catalyzes the reaction of glycine, tRNA(Gly), and ATP to form Gly-tRNA(Gly), AMP, and pyrophosphate. The enzyme, a class II tRNA synthetase, is a dimer. Cytosolic and mitochondrial glycyl tRNA synthetase enzymes are both encoded by the same gene; the cytosolic protein lacks an aminoterminal 54-residue sequence found in the mitochondrial protein. Mutations in GARS are associated with Charcot-Marie-Tooth disease (Antonellis et al. 2007).
Equation: Gly + tRNA(Gly) + ATP -> Gly-tRNA(Gly) + AMP + PPi
Takes place in: mitochondrial matrix
Catalysed by: GARS dimer, glycine-tRNA ligase activity (EC 6.1.1.14)
Where:
  Gly = glycine zwitterion
  GARS dimer = complex of 2 GARS (GARS1)
References, PMID: 12690580

(19) phenylalanine + tRNA(Phe) + ATP => Phe-tRNA(Phe) + AMP + pyrophosphate
FARS2 (mitochondrial phenylalanyl tRNA synthetase) catalyzes the reaction of phenylalanine, mitochondrial tRNA(Phe), and ATP to form Phe-tRNA(Phe), AMP, and pyrophosphate. The enzyme, a class II tRNA synthetase, is a monomer (Bullard et al. 1999).
Equation: L-Phe + tRNA(Phe) + ATP -> AMP + Phe-tRNA(Phe) + PPi
Takes place in: mitochondrial matrix
Catalysed by: FARS2(1-?), phenylalanine-tRNA ligase activity (EC 6.1.1.20)
Where:
  L-Phe = L-phenylalanine zwitterion
References, PMID: 10329163

(20) histidine + tRNA(His) + ATP => His-tRNA(His) + AMP + pyrophosphate
HARS2 (mitochondrial histidyl tRNA synthetase) catalyzes the reaction of histidine, mitochondrial tRNA(His), and ATP to form His-tRNA(His), AMP, and pyrophosphate. The enzyme is a class II tRNA synthetase (O'Hanlon et al. 1995).
Equation: ATP + L-His + tRNA(His) -> AMP + His-tRNA(His) + PPi
Takes place in: mitochondrial matrix
Catalysed by: HARS2, histidine-tRNA ligase activity (EC 6.1.1.21)
Where:
  L-His = L-histidine zwitterion
References, PMID: 7755634

(21) valine + tRNA(Val) + ATP => Val-tRNA(Val) + AMP + pyrophosphate
VARS2 (mitochondrial valyl tRNA synthetase) catalyzes the reaction of valine, mitochondrial tRNA(val), and ATP to form Val-tRNA(Val), AMP, and pyrophosphate. The VARS2 gene has been identified by computational analysis of the human genome sequence; its function has been inferred from those of the biochemically characterized mitochondrial aspartyl and tyrosyl tRNA synthetases (Bonnefond et al. 2005).
Equation: L-Val + ATP + tRNA(Val) -> Val-tRNA(Val) + AMP + PPi
Takes place in: mitochondrial matrix
Catalysed by: VARS2, valine-tRNA ligase activity (EC 6.1.1.9)
Where:
  L-Val = L-valine zwitterion
References, PMID: 15779907

Genes (21): AARS2, CARS2, DARS2, EARS2, FARS2, GARS1, HARS2, IARS2, KARS1, LARS2, MARS2, NARS2, PARS2, PPA2, QARS1, RARS2, SARS2, TARS2, VARS2, WARS2, YARS2